Type: protein
Organism: Homo sapiens

Curated causal relations that act on it:
CCL25 (C-C motif chemokine 25) up-regulates [this protein] by binding.
  Evidence (PMID 11159507; Homo sapiens): [this protein] is a specific receptor for the beta-chemokine teck/ccl25.

Regulated entity: CCR9
Identifier: P51686
Protein name: C-C chemokine receptor type 9